All-Amines (cpd22346) in ModelSEED biochemistry

formula NR4, charge 1; SMILES *[N+](*)(*)*

Synonyms: an amine

MetaCyc All-Amines

Formed in:
- All-Amines [inside] <=> All-Amines [outside] (rxn58483)
Consumed in:
- S-Adenosyl-L-methionine + All-Amines <=> S-Adenosyl-homocysteine + a methylated tertiary amine (rxn19153, EC 2.1.1.49)
- 3-phosphoadenylylsulfate + All-Amines <=> Adenosine 3-5-bisphosphate + Sulfamates (rxn19197, EC 2.8.2.3)